Hcy (demethylated Methionine) can enter the remethylation cycle with the aid of Folic Acid (5-Methyl-tetrahydrofolate) and the Folate cycle, the enzyme Methionine Synthase, and the necessary Cofactor B12
Is type 2 diabetes mellitus a vascular disease (atheroscleropathy) with hyperglycemia a late manifestation? The role of NOS, NO, and redox stress. Melvin R Hayden, et al. Cardiovasc Diabetol. 2003;2:2-2. PMC151667, F3

Hcy (demethylated Methionine) can enter the remethylation cycle with the aid of Folic Acid (5-Methyl-tetrahydrofolate) and the Folate cycle, the enzyme Methionine Synthase, and the necessary Cofactor B12. Folic Acid in addition to being a methyl-donor can serve as an electron or hydrogen donor to restore the required BH4 Cofactor to recouple the eNOS enzyme necessary for the production of eNO from L-arginine. Hcy may also enter the Transsulfuration Pathway with the assistance of Cystathionine Beta Synthase (CBS) enzyme and the necessary Cofactor B6 to form Cystathionine and Cysteine which can then be excreted in the urine or converted to the very important antioxidant Glutathione. The substrate Folic Acid and the Cofactors B6 and B12 are very important not only for improving hyperhomocysteinemia but also important for the recoupling of the BH4 cofactor to the eNOS enzyme for the production of eNO.
